5-MeOT
Type: synthetic organic

Targets:
- 5-HT1B receptor [HTR1B] (agonist, full agonist; pKi 7.3-7.5; human; PMID 1565658, 8863519)
- 5-HT1D receptor [HTR1D] (agonist, full agonist; pKi 7.4-8.7; human; PMID 1565658, 8967979, 1652050)
- 5-ht1e receptor [HTR1E] (agonist, full agonist; pKi 5.5-6.2; human; PMID 8863519, 8380639, 14744596, 15110837)
- 5-HT1F receptor [HTR1F] (agonist, full agonist; pKi 5.9; human; PMID 8380639)
- 5-HT2A receptor [HTR2A] (agonist, full agonist; pKi 8.9; human; PMID 8114677)
- 5-HT2A receptor [Htr2a] (agonist, full agonist; pKi 8.1; rat; PMID 8114677)
- 5-HT2B receptor [Htr2b] (agonist, full agonist; pKi 8.0; rat; PMID 8450835)
- 5-HT2C receptor [Htr2c] (agonist, full agonist; pKi 6.3; rat; PMID 9282936)
- 5-HT2C receptor [HTR2C] (agonist, full agonist; pKi 6.7-7.8; human; PMID 10611640)
- 5-HT4 receptor [HTR4] (agonist, full agonist; pKi 5.6-6.8; human; PMID 9349523, 9603189, 10646498, 11218067, 10683202, 11030734)
- 5-HT4 receptor [Htr4] (agonist, full agonist; pKi 6.3-7.4; rat; PMID 7796807, 8813606, 9225293)
- 5-HT4 receptor [Htr4] (agonist, full agonist; pKi 6.6; mouse; PMID 8946946)
- 5-HT6 receptor [Htr6] (agonist, full agonist; pKi 6.9-8.4; rat; PMID 7680751, 9225298, 9798944)
- 5-HT6 receptor [HTR6] (agonist, full agonist; pKi 7.4; human; PMID 8522988)
- 5-HT7 receptor [HTR7] (agonist, full agonist; pKi 8.3-9.5; human; PMID 11414657, 9298538, 8226867)
- 5-HT7 receptor [Htr7] (agonist, full agonist; pKi 8.8-9.2; rat; PMID 8394362, 8397408)
- 5-HT7 receptor [Htr7] (agonist, full agonist; pKi 8.2; mouse; PMID 8394987)